A KEGG ortholog group

Pathways
  Photosynthesis - antenna proteins (map00196)
  Metabolic pathways (map01100)

Functional classification
  Photosynthesis proteins > Antenna proteins > Phycobilisome - Cyanobacteria, Red alga [OT] > Phycoerythrin (PE)

The ortholog described above: bilin biosynthesis protein
KEGG ortholog K05385
Symbol: cpeY
